Text mining of the figure suggests these Homo sapiens genes: ERF, MYB, SOS2

Caption: Molecular mechanisms regulating endophyte-mediated rice responses to salt stress. The salt stress signal is perceived by various signal transduction sensors transducing the signal along different pathways into the cell. These sensors include membrane-associated kinases, G-protein coupled receptors, glutamate receptor-like channels, calmodulin binding receptors, cyclic nucleotide-gated channels, and Ca2+ channel opening (Jamla and Archak ). Endophytes target different components in this signalling system during salt stress in the rice cell. They modulate either phytohormone- such as auxin, ethylene and abscisic acid (ABA) (Liu et al. ; Khan et al. ; Sultana et al. ), mitogen-activated protein kinase (MAPK)-, or Ca2+-signalling (through calcium-dependent protein kinases (CDPK)) pathways (Jaemsaeng et al. ; Chauhan et al. ), which transduce the signal into the cell to modulate the expression of transcription factors (TFs) such as ethylene responsive factor (ERF), dehydration-responsive element-binding 2 (DREB2), NAC (NAM, ATAF and CUC), auxin response factor (ARF), and myeloblastosis (MYB). These TFs in turn induce salt-responsive genes (for each case, only representative genes are shown) such as Salt Overly Sensitive 1 (SOS1) and Sodium/Hydrogen eXchanger 1 (NHX1) for ion-homeostasis, Betaine Aldehyde Dehydrogenase (BADH) for osmotic adjustment, and CATALASE b (CATb) for antioxidation (Nautiyal et al. ; Ji et al. ). They can also target Ca2+-signalling pathway (through calmodulin, CaM1-1) leading to the SOS pathway-mediated ion-homeostasis in the rice cell by activating plasma membrane-bound SOS1 and vacuolar NHX1 (Jaemsaeng et al. ) proteins. Endophytes also induce the expression of various salt-responsive miRNAs which can regulate these TFs and structural genes like SOS1 and high-affinity K+transporter 1 (HKT1) (Kord et al. ), supporting the existence of crosstalk between signalling pathways, conferring enhanced salt tolerance in rice. Dashed arrows indicate possible mechanisms. Blue arrows along the pathway from MAPK through ERF indicate endophyte-mediated pathway downregulation
Paper: The influence of endophytes on rice fitness under environmental stresses. Showkat Ahmad Ganie, et al. Plant Mol Biol. 2022;109(4-5):447-467. PMC9213282, F1
Pathway figure: Influence of endophytes on rice fitness under environmental stresses
